MIR4661 (Homo sapiens): relations recorded in Comparative Toxicogenomics Database

MIR4661 is affected by sodium arsenite [PMID 34032870].